Candidate Drosophila melanogaster genes, from OCR of the figure and alias matching: aPKC, par-6, Mer, kibra, Patj, cib, pl, pi, Taz, Apc, Myc, CycD, slug
Candidate Homo sapiens genes, from OCR of the figure and alias matching: SMAD7, RASSF6, PATJ, AMOT, GSK3B, MST1, CTNNB1, APC, LATS1, LATS2, ID1, AREG, ID2, AFP, GLI2, MYC, SOX2, FGF1, BIRC2, BIRC5, NKD1, ITGB2

Caption: The genes regulated by mmu_circRNA_40001, mmu_circRNA_013120, and mmu_circRNA_40806 are identified in blue. The Hippo signaling pathway, named after the protein kinase Hippo, controls organ size in animals through the regulation of cell proliferation and apoptosis, and was originally identified in the fruit fly (Drosophila melanogaster). The mammalian counterpart of the hippo protein is MST1/2, which phosphorylates MOBKL1A/B, thus regulating cycle progression, growth, development, survival, and death.
Paper: Screening circular RNA expression patterns following focal cerebral ischemia in mice. Cuiying Liu, et al. Oncotarget. 2017 Oct 17;8(49):86535-86547. PMC5689704, F5
Pathway figure: Screening circular RNA expression patterns following focal cerebral ischemia in mice
